Pathway figure: Comparative Transcriptomics of IBD Patients Indicates Induction of Type 2 Immunity Irrespective of the Disease Ideotype
Paper: Comparative Transcriptomics of IBD Patients Indicates Induction of Type 2 Immunity Irrespective of the Disease Ideotype. Miguel Gonzalez Acera, et al. Front Med (Lausanne). 2021;8:664045. PMC8200538, F3
Text mining of the figure suggests these Homo sapiens genes: CCL5, ZNF335, GCLC, PLCG1, TBX21, HERC3, CCL3, CNOT8, ITK, GATA3, IL33, ARG2, CCR4, REPIN1, CCL17, CCL22, IL33R, JUNB, MAF, GRK3, TMED1, CXCL12, LCP2, NR2F2, DPP4
Text mining of the figure suggests these Mus musculus genes: Ccl5, Gclc, Plcg1, Tbx21, Herc3, Ccl3, Cnot8, Itk, Gata3, Il33, Arg2, Ccr4, Repin1, Ccl17, Ccl22, Il1rl1, Junb, Maf, Grk3, Tmed1, Cxcl12, Lcp2, Nr2f2, Dpp4

Caption: Network analysis of the six type 2 associated genes similarly regulated in human IBD and mouse models of colitis. Radial interaction map of type 2 associated marker genes common to both human IBD and mouse models of colitis (the six central circles, shaded gray). Each non-shaded gray circle represents a predicted pathway interactor (aqua lines) or physical interactor (mauve lines) of the six core factors. Size of each circle represents the rank generated by an automatically selected weighting method in Cytoscape.
